Reaction: a mitochondrial preprotein including a mitochondrial targeting sequence (MNXM19395) = a fully-processed mitochondrial protein (MNXM21204) + Peptides (MNXM588971)
Not balanced or not checked.
Compounds:
- a mitochondrial preprotein including a mitochondrial targeting sequence (MNXM19395; metacycM:Mitochondrial-Preproteins)
- a fully-processed mitochondrial protein (MNXM21204; metacycM:Processed-Mitochondrial-Proteins)
- Peptides (MNXM588971; seedM:cpd27839), *, charge 0, SMILES [*]

The same reaction in each source database:
- ModelSEED: Mitochondrial-Preproteins = Peptides + Processed-Mitochondrial-Proteins

Names: processing enhancing peptidase (for one of two subunits); 3.4.24.64-RXN.c; MPP; matrix peptidase; matrix processing peptidase; matrix processing proteinase; processing peptidase; protein precursor-processing proteinase; 3.4.24.64-RXN.m; mitochondrial processing peptidase
EC numbers: 3.4.24.64 (mitochondrial processing peptidase)
Source identifiers: ModelSEED rxn18152, ModelSEED rxn18153
MetaNetX MNXR174489
